Complex: Anaphase-promoting complex, slp1 variant
Organism: Schizosaccharomyces pombe 972h-
Complex Portal accession: CPX-764
Also called: apc1-apc2-apc3-apc4-apc5-apc8-apc10-apc11-apc13-apc14-apc15-cut9-hcn1-slp1 complex; Anaphase-Promoting Complex; Anaphase Promoting Complex/Cyclosome; APC/C; APC; Cyclosome

APC, a key regulator of cell cycle progression, is a conserved E3 ubiqutin ligase which facilitates multiubiqutination of cell cycle proteins, including cyclins, so marking them for proteasomal destruction. Generally believed that APC acts as a scaffold that brings E2 enzymes and substrates into close proximity. APC activity is required for metaphase-anaphase transition, mitotic exit, G1 phase and DNA replication. Targets securin for destruction, which is necessary for chromosome segregation. APC seems to have similar function in meiosis. Co-activators, Slp1 and Srw1/Ste9, associate with APC core (CPX-763) complex at specific stages of cell cycle, and are thought to be involved in substrate specificity. APC-Slp1 is active in presence of high cyclin-cdk activity in M phase but after metaphase when cyclin-cdk activity decreases, Srw1/Ste9 is dephosphorylated, Slp1 is degraded and APC-Srw1/Ste9 (CPX-765) activated. Mfr1/Fzr1 (CPX-766) is meiotic co-activator required for sporulation. All APC co-activators, characterized by the presence of sequence elements, C-box and the IR-tail, that mediate their binding to APC, contain a C-terminal WD40 domain, predicted to fold into a propeller-like structure, believed to recognize APC substrates by interacting with specific recognition elements in substrates, D-boxes and KEN-boxes. Genetic inactivation of APC is lethal.

Properties: Contains subunits with cullin and RING-finger domains.

Gene Ontology: anaphase-promoting complex (GO:0005680); anaphase-promoting complex-dependent proteasomal ubiquitin-dependent protein catabolic process (GO:0031145); regulation of ubiquitin-protein ligase activity involved in mitotic cell cycl (GO:1904666); regulation of mitotic cell cycle (GO:0007346)

Components:
- hcn1 (Anaphase-promoting complex subunit hcn1, UniProt O13916)
- apc14 (Anaphase-promoting complex subunit 14, UniProt O42659)
- cut20 (Anaphase-promoting complex subunit 4, UniProt O42839)
- apc10 (Anaphase-promoting complex subunit 10, UniProt O42971)
- apc13 (Anaphase-promoting complex subunit 13, UniProt O74358)
- cut23 (Anaphase-promoting complex subunit 8, UniProt O94556)
- apc15 (Anaphase-promoting complex subunit 15, UniProt O94688)
- nuc2 (Anaphase-promoting complex subunit 3, UniProt P10505)
- cut9 (Anaphase-promoting complex subunit cut9, UniProt P41889)
- slp1 (WD repeat-containing protein slp1, UniProt P78972)
- apc2 (Anaphase-promoting complex subunit 2, UniProt Q874R3)
- apc5 (Anaphase-promoting complex subunit 5, UniProt Q9P4W7)
- cut4 (Anaphase-promoting complex subunit 1, UniProt Q9URV2)
- apc11 (Anaphase-promoting complex subunit 11, UniProt Q9UT86)

EC: 6.3.2.19
Evidence: biological system reconstruction evidence based on inference from background scientific knowledge used in manual assertion (ECO:0005547)
References: PMID 9695848, PMID 15678131, PMID 16896351, PMID 16364911, PMID 10921876, PMID 15797379